oryzalin
Chrysemys picta, Comparative Toxicogenomics Database, MeSH C012465

Interactions in context:
- oryzalin binds to and results in increased activity of AR protein (PMID 33049310)
- oryzalin binds to and results in increased activity of ESR1 protein (PMID 33049310)
- oryzalin binds to and results in increased activity of THRA protein (PMID 33049310)
